Organism: Arabidopsis thaliana
Source: AraCyc PMN 17

Reactions in order:
1. 3-phospho-D-glycerate + NAD+ <=> H+ + 3-phosphooxypyruvate + NADH (EC 1.1.1.95)
   enzyme: 3-phosphoglycerate dehydrogenase, encoded by AT1G17745
   enzyme: phosphoglycerate dehydrogenase, encoded by AT4G34200, AT3G19480
2. L-glutamate + 3-phosphooxypyruvate <=> O-phospho-L-serine + 2-oxoglutarate (EC 2.6.1.52)
   enzyme: phosphoserine aminotransferase, encoded by AT4G35630; evidence: PMID 9881164. Note: Phosphoserine aminotransferase (PSAT) is encoded by a single copy gene in Arabidopsis. The identity of the cDNA clone was confirmed by functional complementation of an E. coli auxotrophic mutant lacking the PSAT locus.
   enzyme: phosphoserine transaminase, encoded by AT2G17630
3. O-phospho-L-serine + H2O => L-serine + phosphate (EC 3.1.3.3)
   enzyme: 3-phosphoserine phosphatase, encoded by AT1G18640; inhibited by L-serine
4. L-serine + a tetrahydrofolate <=> glycine + a 5,10-methylenetetrahydrofolate + H2O (EC 2.1.2.1)
   enzyme: serine hydroxymethyltransferase, encoded by AT4G37930; evidence: PMID 16661733, 15659103, 2201683, 1536856, 8480361, 15888445. Note: A mutant of the serine hydroxymethyltransferase (originally called stm [PMID 16661733] and later renamed shmt1 [PMID 15659103] and shm1 [PMID 10806255]) has been reported in Arabidopsis [PMID 16661733] and later mapped to AT4G37930. Several potential homologs of this enzyme are reported for Arabidopsis (see Gene-Reaction schematic below). Serine hydroxymethyltransferase (SHMT) catalyzes the reversible conversion of 5,10-methylene-tetrahydrofolate and glycine to form serine and tetrahydrofolate. It was demonstrated that this enzyme possesses a second catalytic activity converting 5,10-methenyl-tetrahydrofolate to 5-formyl-tetrahydrofolate in the presence of glycine as shown for isolated SHMT from rabbit liver and E. coli [PMID 2201683] [PMID 1536856]. The SHMT prefers polyglutamylated substrates (Km = 40 uM) to monoglutamylated substrates (140 uM). This enzyme is thought to be the main catalyst for 5-formyl-tetrahydrofolate (5-CHO-THF) formation in plants as well but a spontaneous hydrolysis of 5,10-methenyl-tetrahydrofolate to 5-CHO-THF may also occur [PMID 11087421, 15888445]. The role of 5-CHO-THF in the C1-metabolism still remains to be solved. 5-CHO-THF is the most stable natural folate and the only one that does not serve as a cofactor in one-carbon metabolism. Instead, 5-CHO-THF is a potent inhibitor of SHMT and most other folatedependent enzymes in vitro and thought to be regulated by 5-formyltetrahydrofolate cycloligase during photorespiration [PMID 8480361] [PMID 15888445].
   enzyme: glycine hydroxymethyltransferase, encoded by AT4G13930, AT1G22020, AT1G36370, AT5G26780, AT4G13890, AT4G32520
   enzyme: serine hydroxymethyltransferase, gene not recorded; located in mitochondrion; evidence: PMID 2201683, 1536856, 11087421, 8480361, 15888445. Note: A mutant of the serine hydroxymethyltransferase has been reported in Arabidopsis and later mapped to AT4G37930, but several potential homologs of this enzyme are reported for Arabidopsis (see Gene-Reaction schematic below). Serine hydroxymethyltransferase (SHMT) catalyzes the reversible conversion of 5,10-methylene-tetrahydrofolate and glycine to form serine and tetrahydrofolate. It was demonstrated that this enzyme possesses a second catalytic activity converting 5,10-methenyl-tetrahydrofolate to 5-formyl-tetrahydrofolate in the presence of glycine as shown for isolated SHMT from rabbit liver and E. coli [PMID 2201683] [PMID 1536856]. The SHMT prefers polyglutamylated substrates (Km = 40 uM) to monoglutamylated substrates (140 uM). This enzyme is thought to be the main catalyst for 5-formyl-tetrahydrofolate (5-CHO-THF) formation in plants as well but a spontaneous hydrolysis of 5,10-methenyl-tetrahydrofolate to 5-CHO-THF may also occur [PMID 11087421]. The role of 5-CHO-THF in the C1-metabolism still remains to be solved. 5-CHO-THF is the most stable natural folate and the only one that does not serve as a cofactor in one-carbon metabolism. Instead, 5-CHO-THF is a potent inhibitor of SHMT and most other folatedependent enzymes in vitro and thought to be regulated by 5-formyltetrahydrofolate cycloligase during photorespiration [PMID 8480361] [PMID 15888445].

Genes (13): PGDH, EDA9, AT3G19480, PSAT, AT2G17630, PSP, SHM1, SHM4, SHM6, SHM7, SHM2, EDA36, SHM3

Pathway name: superpathway of L-serine and glycine biosynthesis I

Identifier: SER-GLYSYN-PWY
Pathway class: Proteinogenic Amino Acid Biosynthesis
Sub-pathways: glycine biosynthesis I; L-serine biosynthesis I
